Automatic matches of the figure's words to Homo sapiens gene names (unchecked): EGFR, CDK2, TF, BAX, H2AX

Caption: The major anti-tumor mechanisms of EGFR monoclonal antibodies. Cetuximab inhibits EGFR by the following mechanisms: (a) competitively blocking ligand binding to EGFR; (b) sterically hindering the binding of EGFR to other Her family members; (c) promoting EGFR internalization and degradation; (d) activating the complement dependent cytotoxicity (CDC) pathway; (e) causing cell cycle arrest at G1; (f) inhibiting the expression of pro-angiogenic factors; (g) promoting apoptosis; (h) natural killer (NK) cells or macrophages mediated antibody-dependent cellular cytotoxicity (ADCC); (i) increasing H2AX levels and inhibiting DNA-pk.
Paper: The Latest Battles Between EGFR Monoclonal Antibodies and Resistant Tumor Cells. Wen-Qi Cai, et al. Front Oncol. 2020;10:1249. PMC7393266, F2
Pathway figure: Major anti-tumor mechanisms of EGFR monoclonal antibodies
